leukotriene biosynthesis

Organisms with evidence: Homo sapiens
Source: MetaCyc
The source copy stores no step order; order and directions below are inferred from shared metabolites.

Steps:
1. arachidonate + oxygen => (5S)-HPETE (EC 1.13.11.34; ARACHIDONATE-5-LIPOXYGENASE-RXN)
   enzyme: arachidonate 5-lipoxygenase [Homo sapiens], encoded by ALOX5 (P09917)
2. (5S)-HPETE => leukotriene A4 + H2O (EC 1.13.11.34; RXN-8647)
   enzyme: arachidonate 5-lipoxygenase [Homo sapiens], encoded by ALOX5 (P09917)
3. leukotriene A4 + glutathione => leukotriene-C4 (EC 4.4.1.20; LEUKOTRIENE-C4-SYNTHASE-RXN)
   enzyme: leukotriene C4 synthase [Homo sapiens], encoded by LTC4S (Q16873); located in membrane
4. leukotriene-C4 + a proteinogenic amino acid => an α-(γ-L-glutamyl)-L-amino acid + leukotriene-D4 (EC 2.3.2.2; RXN66-336)
   enzyme: leukotriene-C4 γ-glutamyl transferase, gene not recorded (protein γ-glutamyltransferase 5 small subunit + γ-glutamyltransferase 5 large subunit)
   enzyme: leukotriene-C4 gamma-glutamyl transferase [Homo sapiens], encoded by GGT5
5. leukotriene-D4 + H2O => glycine + leukotriene-E4 (EC 3.4.13.19; RXN66-337)
   enzyme: LTE4 dipeptidase [Homo sapiens], encoded by DPEP1 (P16444)
   enzyme: LTD4 dipeptidase 2 [Homo sapiens], encoded by DPEP2 (UNQ284/PRO323)
6. leukotriene A4 + H2O => leukotriene B4 (EC 3.3.2.6; LEUKOTRIENE-A4-HYDROLASE-RXN)
   enzyme: leukotriene A-4 hydrolase [Homo sapiens], encoded by LTA4H (P09960)
   follows step 2

Genes (6): ALOX5, LTC4S, GGT5, DPEP1, DPEP2, LTA4H

Identifier: PWY66-375
Pathway class: Hormone, Neurotransmitter, and Signaling Molecule Biosynthesis
Expected taxonomic range: Vertebrata
References: PMID 14770184, 17623009, 20097252

Summary:
Leukotrienes are proinflammatory metabolites of arachidonic acid that activate and amplify innate and adaptive immune responses. They also have roles in pathologic immune responses, mediating contraction of bronchial smooth muscles and chemoattraction of lymphocytes. The enzymes in this pathway are therefore targets for therapeutic intervention in allergic responses [PMID 20097252]. Leukotriene B4 (LTB4) is a very potent chemoattractant, while LTC4 stimulates bronchial constriction in asthmatics. Enzymes in this biosynthetic pathway are also targets for cardiovascular therapies. Additional regulatory proteins are also candidate drug targets, such as the 5-lipoxygenase activating protein (FLAP), which has been linked to increased risk for myocardial infarction and stroke [PMID 14770184].
